Pathway figure: Tear miRNAs Identified in a Murine Model of Sjögren’s Syndrome as Potential Diagnostic Biomarkers and Indicators of Disease Mechanism
Paper: Tear miRNAs Identified in a Murine Model of Sjögren’s Syndrome as Potential Diagnostic Biomarkers and Indicators of Disease Mechanism. Shruti Singh Kakan, et al. Front Immunol. 2022;13:833254. PMC8931289, F9
Possible Homo sapiens genes, matched automatically to the figure's text: TNFSF13B, KDSR, HSPA1B, HSPA1A, MTMR11, DGCR2, HLA-DQB2, APLN, FGF2, PNP, PHKB, PSMD7, PTCD3, PIP4P1, RBM6, HELZ, TMEM100, CDKN2AIP, SDCBP2, UNK, ARL2, TFCP2L1, RPL14, LBP, AR, CDC25A, CDC14A, CCNF, CD14, CYB561, MAPK3, CD40, OMP, LSM11, SYDE2, DESI1, SPRED1, CHEK1, CCND1, CCNE1, CCND2, GADD45G, CDCA4, TRAF6, ANLN, CMC4, POLR3F, ATF6, PLSCR4, ARF6, INSR, AKT3, FGFR1, TRAF2, SALL4, RNF144B, AK4, HDAC8, MYB, RORB, MAPKAPK2, GSKIP, CASP5, FAM32A, TFRC, CDKN3, COXFA4, ENSA, TADA1, BCL2, NPR3, AICDA, CAMTA1, GRIN2B, CLVS1, CYB561D1, CRP, CACUL1, NEK10, MCL1, GRB2, JAK2, STAT3, A2M, SOCS1, SOCS3

Caption: IPA Network analysis of targeted miRNAs. (A) IPA Network map of miRNA hits and their mRNA targets. Genes targeted by >1 miRNA hits are shown according to their subcellular localization. Arrows represent post-transcriptional silencing of genes by connected miRNA. Downregulated miRNA hits are shown in red, upregulated ones are in green, whereas gene targets likely to be upregulated are shaded in green, and those likely to be downregulated are shaded in orange. Gene icons shaded in white are targeted by both up and downregulated miRNA. (B) Pathway analysis results suggest upregulation of IL-6 family cytokines and those transcribed through the IL-6-response element (IL6RE). In the NF-κB signaling, TRAF6 and TAK1 are targets of hits miR-146a-5p and miR-322-5p. Downregulation of these hits may lead to upregulation of TRAF6 and TAK1 and increase the transcription of the IL6RE, resulting in increased mRNA levels of cytokines. Of these, IL-8 is directly targeted by miR-146a-5p and its levels could be particularly upregulated with depletion of this miRNA. Also of key import is the targeting of SOCS3 by the upregulated miRNA miR-203-3p. SOCS3 is a negative regulator of the JAK2/STAT3 pathway and is required to turn off the pathway to prevent excessive production of cytokines.
